MNXR158335: Palmitoyl Coenzyme A Hydrolase

Reaction: CoA (MNXM727276) + 13,16,19-Docosatrienoic acid (MNXM729337) = (13Z,16Z,19Z)-docosatrienoyl-CoA (MNXM744528) + H2O (WATER)
Mass and charge balanced.
Compounds:
- CoA (MNXM727276; chebi:57287), C21H32N7O16P3S, charge -4, SMILES CC(C)(COP(=O)([O-])OP(=O)([O-])OC[C@H]1O[C@@H](N2C=NC3=C2N=CN=C3N)[C@H](O)[C@@H]1OP(=O)([O-])[O-])[C@@H](O)C(=O)NCCC(=O)NCCS
- 13,16,19-Docosatrienoic acid (MNXM729337; chebi:80549), C22H38O2, charge 0, SMILES CC/C=C/C/C=C/C/C=C/CCCCCCCCCCCC(=O)O
- (13Z,16Z,19Z)-docosatrienoyl-CoA (MNXM744528; chebi:232574), C43H68N7O17P3S, charge -4, SMILES CC/C=C\C/C=C\C/C=C\CCCCCCCCCCCC(=O)SCCNC(=O)CCNC(=O)[C@H](O)C(C)(C)COP(=O)([O-])OP(=O)([O-])OC[C@H]1O[C@@H](N2C=NC3=C2N=CN=C3N)[C@H](O)[C@@H]1OP(=O)([O-])[O-]
- H2O (WATER; mnx:WATER), H2O, charge 0, SMILES [H]O[H]

The same reaction in each source database:
- BiGG HMR_0386 (Palmitoyl Coenzyme A Hydrolase): Coenzyme A + H+ + 13Z,16Z,19Z-Docosatrienoic Acid = H2O H2O + 13Z,16Z,19Z-Docosatrienoyl Coenzyme A
